7-oxozeanol
Mus musculus, Comparative Toxicogenomics Database, MeSH C505734

Interactions in context:
- 7-oxozeanol inhibits the reaction [Cyclosporine results in increased expression of CCL2 mRNA] (PMID 23958496)
- 7-oxozeanol inhibits the reaction [Cyclosporine results in increased expression of CCL2 protein] (PMID 23958496)
- 7-oxozeanol inhibits the reaction [Tacrolimus results in increased expression of CCL2 mRNA] (PMID 23958496)
- 7-oxozeanol inhibits the reaction [Tacrolimus results in increased expression of CCL2 protein] (PMID 23958496)
- 7-oxozeanol inhibits the reaction [Cyclosporine results in increased expression of CCL5 mRNA] (PMID 23958496)
- 7-oxozeanol inhibits the reaction [Tacrolimus results in increased expression of CCL5 mRNA] (PMID 23958496)
- 7-oxozeanol inhibits the reaction [Quercetin results in increased phosphorylation of MAP3K7 protein] (PMID 22711909)
- 7-oxozeanol inhibits the reaction [lipopolysaccharide, E coli O55-B5 results in increased phosphorylation of NFKB1 protein] (PMID 21138416)
- 7-oxozeanol inhibits the reaction [bisphenol A results in increased expression of NFKBIA mRNA] (PMID 38701888)
- 7-oxozeanol inhibits the reaction [Cyclosporine affects the localization of RELA protein] (PMID 23958496)
- 7-oxozeanol inhibits the reaction [bisphenol A results in increased expression of TNF mRNA] (PMID 38701888)
- 7-oxozeanol inhibits the reaction [bisphenol A results in increased expression of VCAM1 mRNA] (PMID 38701888)

Effects on cell and tissue processes:
- 7-oxozeanol inhibits the reaction [Quercetin results in increased positive regulation of cholesterol efflux], in RAW 264.7 Cells (PMID 22711909)
- 7-oxozeanol inhibits the reaction [Quercetin results in increased positive regulation of cholesterol efflux], in Bone Marrow, Macrophages, Cells, Cultured (PMID 22711909)
- 7-oxozeanol inhibits the reaction [[[TNF protein co-treated with Glutamic Acid] results in increased activity of MAP3K7 protein] which results in increased positive regulation of neuron death], in Embryo, Mammalian, Brain, Neurons (PMID 36912451)
- 7-oxozeanol inhibits the reaction [Quercetin results in increased positive regulation of p38MAPK cascade], in RAW 264.7 Cells (PMID 22711909)
- 7-oxozeanol inhibits the reaction [Quercetin results in increased regulation of MAPK cascade], in RAW 264.7 Cells (PMID 22711909)
